MNXR205999: reaction in the MetaNetX namespace

Reaction: H(+) (MNXM1) [side 1] + ADP (MNXM40333) [side 1] + Losartan-N1-glucuronide (MNXM744774) [side 1] + phosphate (MNXM9) [side 1] = ATP (MNXM3) [side 1] + Losartan-N1-glucuronide (MNXM744774) [side 2] + H2O (WATER) [side 1]
Mass and charge balanced. Transport between compartments.
Compounds:
- H(+) (MNXM1; mnx:PROTON), H, charge 1, SMILES [H+]
- ADP (MNXM40333; chebi:456216), C10H12N5O10P2, charge -3, SMILES NC1=NC=NC2=C1N=CN2[C@@H]1O[C@H](COP(=O)([O-])OP(=O)([O-])[O-])[C@@H](O)[C@H]1O
- Losartan-N1-glucuronide (MNXM744774; biggM:lstn1gluc), C28H31ClN6O7, charge 0, SMILES CCCCC1=NC(Cl)=C(CO)N1CC1=CC=C(C2=CC=CC=C2C2=NN=NN2C2OC(C(=O)O)C(O)C(O)C2O)C=C1
- phosphate (MNXM9; chebi:43474), HO4P, charge -2, SMILES [H]OP(=O)([O-])[O-]
- ATP (MNXM3; chebi:30616), C10H12N5O13P3, charge -4, SMILES NC1=NC=NC2=C1N=CN2[C@@H]1O[C@H](COP(=O)([O-])OP(=O)([O-])OP(=O)([O-])[O-])[C@@H](O)[C@H]1O
- H2O (WATER; mnx:WATER), H2O, charge 0, SMILES [H]O[H]

The same reaction in each source database:
- VMH LSTN1GLUCabc: Water [cytosol] + ATP [cytosol] + Losartan-N1-glucuronide [extracellular] => h [cytosol] + ADP [cytosol] + hydrogenphosphate [cytosol] + Losartan-N1-glucuronide [cytosol]
